FGFR2 alternative splicing

Organism: Homo sapiens
Source: Reactome R-HSA-6803529

Alternative splicing of the FGFR2 nascent mRNA generates an epithelial specific isoform (FGFR2 IIIb) and a mesenchymal specific isoform (FGFR2 IIIc). The inclusion of exon 8 in FGFR2 IIIb or exon 9 in FGFR2 IIIc alters the C-terminal half of the D3 loop of the receptor and is responsible for the different ligand-binding specificities of the two isoforms (reviewed in Eswarakumar et al, 2005). In recent years, a number of cis- and trans-acting elements have been identified that regulate the alternative splicing event. Exon IIIb repression is mediated by the presence of weak splice sites flanking the exon, an exonic silencing sequence (ESS) within the IIIb exon and both intronic silencing sequences (ISS) upstream and downstream (Carstens et al, 2000; Del Gatto and Breathnach, 1995; Del Gatto et al, 1996; Wagner et al 2005; Wagner and Garcia-Blanco, 2001). Binding of hnRNPA1, PTB1, SR family proteins and other factors to these elements represses the IIIb exon and promotes FGFR2 IIIc expression in mesenchymal cells (Del Gatto-Konczak et al, 1999; Carstens et al, 2000; Wagner et al, 2005; Wagner and Garcia-Blanco, 2001; Wagner and Garcia-Blanco, 2002). In epithelial cells, recruitment of epithelial specific factors shifts the splicing events to favour inclusion of exon 8. ESPN1 and ESPN2 are epithelial-specific factors that bind to an ISE/ISS-3 (intronic splicing enhancer/intronic splicing silencer-3) region within intron 8 to promote FGFR2 IIIb-specific splicing (Warzecha et al, 2009). A complex of RBFOX2, hnRNPH1 and hnRNPF also contribute to epithelial-specific splicing by competing for binding to a site that is occupied by the SR proteins ASF/SF2 in mesenchymal cells (Baraniak et al, 2006; Mauger et al, 2008). Other proteins and sequences have also been identified that appear to contribute to the regulated expression of FGFR2b and FGFR2c, but the full details of the alternative splicing event remain to be worked out (Muh et al, 2002; Newman et al, 2006; Del Gatto et al, 2000; Hovhannisyan and Carstens, 2007).
PMID: 9858549, 10982855, 19285943, 18573884, 12419237, 15684416, 15863030, 8668531, 16603716, 10938105, 16449636, 12393912, 11313454, 7651400, 17959601

Parent pathway: Signaling by FGFR2

Steps (the source gives no order; links and order are inferred where one step's product is used by another):

Reaction 1: PTB and hnRNPA1 bind FGFR2 pre-mRNA to repress IIIb splicing and promote formation of FGFR2c mRNA
Reaction: HNRNPA1(2-372) + capped, methylated pre-FGFR2 mRNA:CBC complex + PTBP1 => FGFR2 IIIc-specific splicing complex
Compartment: nucleoplasm
Repression of FGFR2 exon IIIb splicing in mesenchymal cells depends on intronic splicing silencer (ISS) sequences upstream of exon IIIb as well as an exonic splicing element (ESE) within exon IIIb. These elements are bound by PTB1 and hnRNPA1, respectively, as part of a larger splicing complex, promoting the formation and expression of mature FGFR2c mRNA in mesenchymal cells (Carstens et al, 2000; Gil et al, 1991; Del Gatto et al, 1997; Del Gatto et al, 1999). For more detailed information on splicing and pre-mRNA maturation, please see the mRNA splicing pathway.
Where:
  capped, methylated pre-FGFR2 mRNA:CBC complex = complex of Cap Binding Complex (CBC), capped, methylated FGFR2 nascent transcript, RNA Polymerase II (unphosphorylated):TFIIF complex
  Cap Binding Complex (CBC) = complex of NCBP2, NCBP1
  RNA Polymerase II (unphosphorylated):TFIIF complex = complex of TFIIF, RNA Polymerase II holoenzyme complex (unphosphorylated)
  TFIIF = complex of GTF2F2, GTF2F1
  RNA Polymerase II holoenzyme complex (unphosphorylated) = complex of POLR2J, POLR2G, POLR2H, POLR2E, POLR2L, POLR2B, POLR2K, POLR2I, POLR2D, POLR2A, POLR2C, POLR2F
  FGFR2 IIIc-specific splicing complex = complex of HNRNPA1(2-372), capped, methylated pre-FGFR2 mRNA:CBC complex, PTBP1
PMID: 9858549, 9271388, 10982855, 1906035
Next: step 3, step 4

Reaction 2: ESRP1 and 2 bind FGFR2 pre-mRNA to promote FGFR2b maturation and expression
Reaction: HNRNPM + ESRP1 + TIA1/TIAL1 + capped, methylated pre-FGFR2 mRNA:CBC complex + hnRNPH1:hnPNPF:RBFOX2 + ESRP2 => FGFR2 IIIb-specific splicing complex
Compartment: nucleoplasm
Expression of FGFR2 IIIb splice variant is characteristic of epithelial cells. A number of cis-acting elements have been identified in the FGFR2 pre-mRNA that are required for correct expression of the IIIb isoform and repression of the mesenchymal IIIc form (Muh et al, 2002; Hovhannisyan and Carstens, 2005; Hovhannisyan et al, 2006). These include the ISAR and ISE/ISS elements 1-3 in the region between exon 8 and exon 9 of the pre-mRNA. ESRP1 and ESRP2 are RNA-binding mRNA splicing factors that promote epithelial-specific IIIb splicing by binding to the ISE/ISS-3 sequence (Warzecha et al, 2009). A complex of RBFOX2, hnRNPH1 and hnRNPF may cooperate with the ESRP proteins to stimulate IIIb-specific splicing by binding to adjacent exonic GGG motifs (Baraniak et al, 2006; Mauger et al, 2008). This RBFOX2-hnRNP complex appears to compete with the IIIc-promoting trans-acting factor ASF/SF2 for binding to these exonic sites (Mauger et al, 2008). Other factors that appear to contribute to IIIb-specific splicing include hnRNPM, TIA1 and TIAL1, although their precise roles remain to be elucidated (Hovhannisyan and Carstens, 2007; Del Gatto-Konczak et al, 2000; Newman et al, 2006).
Where:
  TIA1/TIAL1 = any of TIA1, TIAL1
  hnRNPH1:hnPNPF:RBFOX2 = complex of HNRNPH1, RBFOX2, HNRNPF
  FGFR2 IIIb-specific splicing complex = complex of HNRNPM, ESRP1, TIA1/TIAL1, capped, methylated pre-FGFR2 mRNA:CBC complex, hnRNPH1:hnPNPF:RBFOX2, ESRP2
PMID: 15601847, 10938105, 16603716, 19285943, 12393912, 16449636, 18573884, 16410617, 17959601
Next: step 3, step 4

Reaction 3: FGFR2b-specific alternative splicing produces FGFR2b transcript
Reaction: capped, methylated pre-FGFR2 mRNA:CBC complex => FGFR2b mature mRNA
Compartment: nucleoplasm
Positive regulators: FGFR2 IIIb-specific splicing complex (active unit: hnRNPH1:hnPNPF:RBFOX2, TIA1/TIAL1, ESRP1, ESRP2, HNRNPM)
Inhibited by: FGFR2 IIIc-specific splicing complex (active unit: HNRNPA1(2-372), PTBP1)
In epithelial cells, FGFR2 IIIb-specific alternative splicing is favoured by the binding of ESRP1 and 2, RBFOX2, TIA1 and TIAL1 to the nascent transcript. These proteins, in conjunction with other splicing factors, activate exon IIIb-specific splicing and repress exon IIIc-specific splicing (Warzecha et al, 2009; Baraniak et al, 2006; Mauger et al, 2008; Hovhannisyan and Carstens, 2007; Del Gatto et al, 2000).
PMID: 10938105, 19285943, 16449636, 18573884, 17959601

Reaction 4: FGFR2c-specific alternative splicing produces FGFR2c transcript
Reaction: capped, methylated pre-FGFR2 mRNA:CBC complex => FGFR2c mature mRNA
Compartment: nucleoplasm
Positive regulators: FGFR2 IIIc-specific splicing complex (active unit: HNRNPA1(2-372), PTBP1)
Inhibited by: FGFR2 IIIb-specific splicing complex (active unit: TIA1/TIAL1, ESRP1, ESRP2, hnRNPH1:hnPNPF:RBFOX2, HNRNPM)
In mesenchymal cells, FGFR2 IIIc exon splicing is favoured by the binding of PTB1 to intronic splice silencer (ISS) sequences 1 and 2 that flank the IIIb specific exon, and by the binding of hnRNPA1 to an exonic splicing silencer (ESS) within the IIIb specific exon (Del Gatto-Konczak et al, 1999; Carstens et al, 2000). Binding of these proteins to the nascent mRNA , which occurs in the context of a larger splicing complex, represses IIIb-specific alternative splicing and favours the formation of FGFR2 IIIc-specific mRNA.
PMID: 9858549, 10982855

Participating genes (28): ESRP1, ESRP2, FGFR2b, FGFR2c, GTF2F1, GTF2F2, HNRNPA1, HNRNPF, HNRNPH1, HNRNPM, NCBP1, NCBP2, POLR2A, POLR2B, POLR2C, POLR2D, POLR2E, POLR2F, POLR2G, POLR2H, POLR2I, POLR2J, POLR2K, POLR2L, PTBP1, RBFOX2, TIA1, TIAL1